Bithionol (JAN/INN)
KEGG drug D00802
Also called: Bithin (TN)

Properties
Formula: C12H6Cl4O2S
Exact mass: 353.8843
Mol weight: 356.05

Efficacy
Anthelmintic

Classification
Anatomical Therapeutic Chemical (ATC) classification > D DERMATOLOGICALS > D10 ANTI-ACNE PREPARATIONS > D10A ANTI-ACNE PREPARATIONS FOR TOPICAL USE > D10AB Preparations containing sulfur > D10AB01 Bithionol
Anatomical Therapeutic Chemical (ATC) classification > P ANTIPARASITIC PRODUCTS, INSECTICIDES AND REPELLENTS > P02 ANTHELMINTICS > P02B ANTITREMATODALS > P02BX Other antitrematodal agents > P02BX01 Bithionol
Risk category of Japanese OTC drugs > Third-class OTC drugs > Inorganic and organic chemicals > Bithionol
Antimicrobials > Antiparasitics > Antitrematodal agents > Others

Comment
Same as: C07967
ATC code: D10AB01 P02BX01
Chemical structure group: DG00432

Cross-references
CAS: 97-18-7
PubChem: 7847867
PDB-CCD: B1T[PDBj]
LigandBox: D00802
NIKKAJI: J4.438E
